Regulation of signaling by NODAL

Organism: Homo sapiens
Source: Reactome R-HSA-1433617

Mature NODAL can form heterodimers with LEFTY1, LEFTY2, or CERBERUS. The heterodimers do not activate the NODAL receptor. LEFTY1 and LEFTY2 also bind CRIPTO and CRYPTIC coreceptors and prevent them from interacting with other components of the NODAL receptor. By these mechanisms LEFTY1, LEFTY2, and CERBERUS negatively regulate NODAL signaling (reviewed in Shen 2007, Schier 2009).
References, PMID: 20066122, 17287255

Parent pathway: Signaling by NODAL

Steps (the source gives no order):

1. CERBERUS binds NODAL
Reaction: NODAL dimer + CER1,2 → CERBERUS:NODAL
Takes place in: extracellular region
As inferred from Xenopus (Piccolo 1999) and as observed in human cells (Aykul et al. 2015) CERBERUS binds NODAL and inhibits NODAL signaling. CERBERUS and NODAL are believed to bind as dimer to form a tetrameric complex (Aykul et al. 2015)
Where:
  NODAL dimer = complex of 2 NODAL
  CER1,2 = any of CER1 dimer, DAND5
  CER1 dimer = complex of 2 CER1
  CERBERUS:NODAL = complex of NODAL dimer, CER1,2
References, PMID: 25603319, 10067895
Follows, from another pathway: Cleavage of NODAL proprotein (in Signaling by NODAL)

2. LEFTY binds NODAL
Reaction: NODAL dimer + LEFTY1,2 → LEFTY1,2:NODAL
Takes place in: extracellular region
As inferred from mouse (Chen and Shen 2004) both LEFTY1 and LEFTY2 can bind NODAL and inhibit NODAL signaling. The stoichiometry of the resulting LEFTY:NODAL complex is unknown.
Where:
  LEFTY1,2 = any of LEFTY1, LEFTY2(22-366)
  LEFTY1,2:NODAL = complex of 2 NODAL, LEFTY1,2
References, PMID: 15062104
Follows, from another pathway: Cleavage of NODAL proprotein (in Signaling by NODAL)

3. LEFTY binds the EGF-CFC coreceptor in the NODAL receptor
Reaction: LEFTY1,2 [extracellular region] + NODAL Receptor [plasma membrane] → LEFTY1,2:NODAL Receptor [plasma membrane]
LEFTY1 and LEFTY2 are able to inhibit NODAL signaling by binding the EGF-CFC coreceptor (CRIPTO or CRYPTIC) and thereby preventing the coreceptor from interacting with other components of the NODAL receptor.
Where:
  NODAL Receptor = any of ALK4:ActRII:EGF-CFC, ALK7:ActRIIB:EGF-CFC
  ALK4:ActRII:EGF-CFC = complex of 2 EGF-CFC Coreceptor, 2 ACVR1B, 2 ACVR2A,B
  EGF-CFC Coreceptor = any of N-aspartyl-glycosylphosphatidylinositolethanolamine-TDGF1(31-188) (CRIPTO), N-aspartyl-glycosylphosphatidylinositolethanolamine-CFC1, TDGF1P3 (CRIPTO3)
  N-aspartyl-glycosylphosphatidylinositolethanolamine-TDGF1(31-188) (CRIPTO): with N-aspartyl-glycosylphosphatidylinositolethanolamine at 150
  N-aspartyl-glycosylphosphatidylinositolethanolamine-CFC1: with N-aspartyl-glycosylphosphatidylinositolethanolamine at 158
  ACVR2A,B = any of ACVR2A, ACVR2B
  ALK7:ActRIIB:EGF-CFC = complex of 2 ACVR1C, 2 EGF-CFC Coreceptor, 2 ACVR2B
  LEFTY1,2:NODAL Receptor = complex of LEFTY1,2, NODAL Receptor

Participating genes (12): ACVR1B, ACVR1C, ACVR2A, ACVR2B, CER1, CFC1, CRIPTO, CRIPTO3, DAND5, LEFTY1, LEFTY2, NODAL